ARG1
Organism: Homo sapiens

Complexes listed under this subunit:
1. Car1p/Arg3p complex: OTC, ARG1, ARG2 [Compleat; PMID 2404017]
2. ARG1 x2 [PDB; PDB:6q92, PDB:6qaf, PDB:3mfv, PDB:3thj, PDB:4gsz, PDB:4gwc, PDB:7kll, PDB:7lf0]